Organism: Pseudomonas aeruginosa PAO1
Location: Cytoplasmic
General function: metabolic process, oxidation-reduction process
Specific function: flavin adenine dinucleotide binding, acyl-CoA dehydrogenase activity, oxidoreductase activity, acting on the CH-CH group of donors

## Gene Ontology
Function: flavin adenine dinucleotide binding; acyl-CoA dehydrogenase activity; oxidoreductase activity, acting on the CH-CH group of donors
Process: metabolic process; oxidation-reduction process

Protein: hypothetical protein (PA2325)